Category: GPI-anchor biosynthesis
Organism: Homo sapiens
Source: UniProt keyword, keyword

Members (25):
CWH43, GPAA1, MPPE1, PGAP2, PGAP3, PIGA, PIGB, PIGC, PIGF, PIGG, PIGK, PIGL, PIGM, PIGN, PIGO, PIGP, PIGQ, PIGS, PIGT, PIGU, PIGV, PIGW, PIGX, PIGY, PIGZ